Pathway figure: When metabolic prowess is too much of a good thing: how carbon catabolite repression and metabolic versatility impede production of esterified A,omega-diols in Pseudomonas putida KT2440
Paper: When metabolic prowess is too much of a good thing: how carbon catabolite repression and metabolic versatility impede production of esterified α,ω-diols in Pseudomonas putida KT2440. Chunzhe Lu, et al. Biotechnol Biofuels. 2021;14:218. PMC8606055, F2

Caption: Proposed ω-oxyfunctionalization pathway of medium-chain-length alkyl acetate in P. putida KT2440. Orange arrows represent desired pathways, while blue dashed arrows represent breakdown pathways for which esterases are responsible. CCR carbon catabolite repression, AlkB alkane monooxygenase, AlkG rubredoxin, AlkT rubredoxin reductase, Atf1 alcohol acetyl transferase, EST esterases, ADH alcohol dehydrogenase, ALDH aldehyde dehydrogenase, ALR aldehyde reductase, CAR carboxylic acid reductase, PPT phosphopantetheinyl transferase
